POLR2: pathway-derived functional interactions
Reactome functional interaction network. Organism: Homo sapiens.

POLR2 acts on and is inhibited (-) by [activation, inhibition] KCNIP3, RB1.
POLR2 is acted on by [activation, same complex, shared input] KAT2B, NCOA3.
POLR2 is acted on by [activation] CARM1, CREBBP, DKFZP761C0417, ESR1, MEF2C, NCOA2, RXRA.
POLR2 is functionally linked, without direction, to [same complex, same reaction, shared input] JUN.
POLR2 is functionally linked, without direction, to [same complex, same reaction] ACTB.
POLR2 is functionally linked, without direction, to [same complex, shared input] ARID1A, ATF2, IRF-1, IRF2, IRF3, IRF7, RELA, SMARCC2.
POLR2 is functionally linked, without direction, to [same complex] GTF2A1, GTF2B, GTF3A, NR3C1.
POLR2 is functionally linked, without direction, to [same reaction] FOS.